Pathway: estrogen biosynthesis
Organism: Mus musculus (Mouse)

Class: Steroid biosynthesis

Member: Dehydrogenase/reductase SDR family member 11, gene Dhrs11, UniProt Q3U0B3, EC 1.1.1.270, 1.1.1.62
  a 17-oxo steroid + NADPH + H(+) => a 17beta-hydroxy steroid + NADP(+) [RHEA:69284]
  a 3beta-hydroxysteroid + NADP(+) = a 3-oxosteroid + NADPH + H(+) [RHEA:34787]
  17beta-estradiol + NADP(+) = estrone + NADPH + H(+) [RHEA:24616]
  androst-4-ene-3,11,17-trione + NADPH + H(+) => 17beta-hydroxyandrost-4-ene-3,11-dione + NADP(+) [RHEA:53484]
  5alpha-androstan-3,11,17-trione + NADPH + H(+) => 17beta-hydroxy-5alpha-androstan-3,11-dione + NADP(+) [RHEA:85531]
  3alpha-hydroxy-5alpha-androstan-11,17-dione + NADPH + H(+) => 3alpha,17beta-dihydroxy-5alpha-androstan-11-one + NADP(+) [RHEA:85543]
  Regulation: Inhibited by flavonoids including apigenin, luteolin, genistein, kaempferol and quercetin and also by carbenoxolone, zearalenone, glycyrrhetinic, curcumin and flufenamic acid.
  Location: Secreted
  Evidence for the pathway: by similarity
Member: 17-beta-hydroxysteroid dehydrogenase type 1, gene Hsd17b1, UniProt P51656, EC 1.1.1.51, 1.1.1.62
  17beta-estradiol + NAD(+) = estrone + NADH + H(+) [RHEA:24612]
  estrone + NADPH + H(+) => 17beta-estradiol + NADP(+) [RHEA:24616] PMID:9658408
  androst-4-ene-3,17-dione + NADPH + H(+) => testosterone + NADP(+) [RHEA:14981] PMID:9658408
  Location: Cytoplasm
  Evidence for the pathway: experimental (PMID:9658408)
Member: Very-long-chain 3-oxoacyl-CoA reductase, gene Hsd17b12, UniProt O70503, EC 1.1.1.330, 1.1.1.62
  a very-long-chain (3R)-3-hydroxyacyl-CoA + NADP(+) = a very-long-chain 3-oxoacyl-CoA + NADPH + H(+) [RHEA:48680]
  17beta-estradiol + NAD(+) = estrone + NADH + H(+) [RHEA:24612]
  17beta-estradiol + NADP(+) = estrone + NADPH + H(+) [RHEA:24616]
  3-oxooctadecanoyl-CoA + NADPH + H(+) = (3R)-hydroxyoctadecanoyl-CoA + NADP(+) [RHEA:39151] PMID:12482854
  (7Z,10Z,13Z,16Z)-3-oxodocosatetraenoyl-CoA + NADPH + H(+) = (3R)-hydroxy-(7Z,10Z,13Z,16Z)-docosatetraenoyl-CoA + NADP(+) [RHEA:39323]
  3-oxo-(7Z,10Z,13Z,16Z,19Z)-docosapentaenoyl-CoA + NADPH + H(+) = (3R)-hydroxy-(7Z,10Z,13Z,16Z,19Z)-docosapentaenoyl-CoA + NADP(+) [RHEA:39459]
  3-oxo-(8Z,11Z,14Z)-eicosatrienoyl-CoA + NADPH + H(+) = (3R)-hydroxy-(8Z,11Z,14Z)-eicosatrienoyl-CoA + NADP(+) [RHEA:39311]
  Location: Endoplasmic reticulum membrane; Multi-pass membrane protein
  Function: Catalyzes the second of the four reactions of the long-chain fatty acids elongation cycle. This endoplasmic reticulum-bound enzymatic process, allows the addition of two carbons to the chain of long- and very long-chain fatty acids/VLCFAs per cycle. This enzyme has a 3-ketoacyl-CoA reductase activity, reducing 3-ketoacyl-CoA to 3-hydroxyacyl-CoA, within each cycle of fatty acid elongation. Thereby, it may participate in the production of VLCFAs of different chain lengths that are involved in multiple biological processes as precursors of membrane lipids and lipid mediators. May also catalyze the transformation of estrone (E1) into estradiol (E2) and play a role in estrogen formation.
  Evidence for the pathway: by similarity
Member: 3-keto-steroid reductase/17-beta-hydroxysteroid dehydrogenase 7, gene Hsd17b7, UniProt O88736, EC 1.1.1.270, 1.1.1.210, 1.1.1.62
  estrone + NADPH + H(+) => 17beta-estradiol + NADP(+) [RHEA:24616] PMID:12732193, PMID:9658408
  a 3-oxosteroid + NADPH + H(+) => a 3beta-hydroxysteroid + NADP(+) [RHEA:34787] PMID:12829805, PMID:20659585
  3-dehydro-4alpha-methylzymosterol + NADPH + H(+) => 4alpha-methylzymosterol + NADP(+) [RHEA:36379] PMID:20659585
  zymosterone + NADPH + H(+) => zymosterol + NADP(+) [RHEA:33459] PMID:12829805
  4alpha-methyl-5alpha-cholest-8-en-3-one + NADPH + H(+) => 4alpha-methyl-5alpha-cholest-8-en-3beta-ol + NADP(+) [RHEA:46832] PMID:20659585
  4alpha-methyl-5alpha-cholest-7-en-3-one + NADPH + H(+) => 4alpha-methyl-5alpha-cholest-7-en-3beta-ol + NADP(+) [RHEA:18409]
  5alpha-cholest-8-en-3-one + NADPH + H(+) => 5alpha-cholest-8-en-3beta-ol + NADP(+) [RHEA:46852]
  17beta-hydroxy-5alpha-androstan-3-one + NADPH + H(+) => 5alpha-androstane-3alpha,17beta-diol + NADP(+) [RHEA:42116] PMID:12732193
  17beta-hydroxy-5alpha-androstan-3-one + NADPH + H(+) => 5alpha-androstane-3beta,17beta-diol + NADP(+) [RHEA:16297] PMID:12732193
  Location: Endoplasmic reticulum membrane; Single-pass membrane protein
  Function: Bifunctional enzyme involved in steroid-hormone metabolism and cholesterol biosynthesis (PubMed:12732193, PubMed:12829805, PubMed:20659585, PubMed:9658408). Catalyzes the NADP(H)-dependent reduction of estrogens and androgens and regulates the biological potency of these steroids. Converts estrone (E1)to a more potent estrogen, 17beta-estradiol (E2) (PubMed:12732193, PubMed:9658408). Converts moderately dihydrotestosterone (DHT) to their inactive forms 5a-androstane-3beta,17b-diol and 5alpha-androstane-3alpha,17beta-diol (PubMed:12732193). Does not metabolize progesterone (PubMed:12732193). Additionally, participates in the post-squalene cholesterol biosynthesis, as a 3-ketosteroid reductase (PubMed:12829805, PubMed:20659585).
  Evidence for the pathway: experimental (PMID:12732193, PMID:9658408)
Member: (3R)-3-hydroxyacyl-CoA dehydrogenase, gene Hsd17b8, UniProt P50171, EC 1.1.1.n12, 1.1.1.62, 1.1.1.239
  a (3R)-3-hydroxyacyl-CoA + NAD(+) => a 3-oxoacyl-CoA + NADH + H(+) [RHEA:32711]
  17beta-estradiol + NAD(+) <=> estrone + NADH + H(+) [RHEA:24612] PMID:9712896
  testosterone + NAD(+) => androst-4-ene-3,17-dione + NADH + H(+) [RHEA:14929] PMID:9712896
  17beta-hydroxy-5alpha-androstan-3-one + NAD(+) => 5alpha-androstan-3,17-dione + NADH + H(+) [RHEA:41992] PMID:9712896
  Location: Mitochondrion matrix
  Function: Required for the solubility and assembly of the heterotetramer 3-ketoacyl-[acyl carrier protein] (ACP) reductase functional complex (KAR or KAR1) that forms part of the mitochondrial fatty acid synthase (mtFAS). Alpha-subunit of the KAR complex, acts as scaffold protein, required for the stability of carbonyl reductase type-4 (CBR4, beta-subunit of the KAR complex) and for its 3-ketoacyl-ACP reductase activity, thereby participating in mitochondrial fatty acid biosynthesis. Catalyzes the NAD-dependent conversion of (3R)-3-hydroxyacyl-CoA into 3-ketoacyl-CoA (3-oxoacyl-CoA) with no chain length preference, this enzymatic activity is not needed for the KAR function. Prefers (3R)-3-hydroxyacyl-CoA over (3S)-3-hydroxyacyl-CoA and displays enzymatic activity only in the presence of NAD(+)(H). Cooperates with enoyl-CoA hydratase 1 in mitochondria, together they constitute an alternative route to the auxiliary enzyme pathways for the breakdown of Z-PUFA (cis polyunsaturated fatty acid) enoyl-esters (By similarity). NAD-dependent 17-beta-hydroxysteroid dehydrogenase with highest activity towards estradiol. It efficiently catalyzes the oxidation of estradiol (E2), testosterone, and dihydrotestosterone. Primarily an oxidative enzyme, it can switch to a reductive mode determined in the appropriate physiologic milieu and catalyze the reduction of estrone (E1) to form biologically active estradiol (E2) (PubMed:9712896).
  Evidence for the pathway: experimental (PMID:9712896)
